Organism: Homo sapiens
EC: 2.7.10.2
Location: Cell membrane
General function: Involved in protein kinase activity
Specific function: Implicated in the control of cell growth. Plays a role in the regulation of intracellular calcium levels, with isoform 2 showing the greater ability to mobilize cytoplasmic calcium in comparison to isoform 1. Required in brain development and mature brain function with important roles in the regulation of axon growth, axon guidance, and neurite extension. Blocks axon outgrowth and attraction induced by NTN1 by phosphorylating its receptor DDC
Domains: SH2 (PF00017), SH3_1 (PF00018), Pkinase_Tyr (PF07714)

## Pathways
Fc Epsilon Receptor I Signaling in Mast Cells (SMP00358)

## Associated metabolites
Calcium; Manganese; Adenosine triphosphate; ADP; Dasatinib (PMID 17139284, 17016423, 20072833, 11752352)

## Gene Ontology
Function: catalytic activity; non-membrane spanning protein tyrosine kinase activity; protein tyrosine kinase activity; protein kinase activity; atp binding; adenyl ribonucleotide binding; adenyl nucleotide binding; protein binding; purine nucleoside binding; nucleoside binding; binding; transferase activity; transferase activity, transferring phosphorus-containing groups; kinase activity
Process: peptidyl-tyrosine phosphorylation; metabolic process; protein amino acid phosphorylation; phosphorylation; phosphate metabolic process; phosphorus metabolic process; cellular metabolic process

## References
PMID 14574404, PMID 15489334, PMID 18669648, PMID 19690332, PMID 18691976, PMID 19369195, PMID 18088087, PMID 18083107, PMID 11518702, PMID 19007248, PMID 19054851, PMID 17344846, PMID 17192257, PMID 10790433, PMID 3099169, PMID 3526330, PMID 7822789, PMID 9207119, PMID 1699196, PMID 8394019, PMID 10196263, PMID 12218089, PMID 15557120, PMID 16387660, PMID 17925405, PMID 7687536, PMID 7664083, PMID 8681387, PMID 8805554, PMID 8961927, PMID 9351806, PMID 12545174

Protein: Tyrosine-protein kinase Fyn (gene FYN, UniProt P06241, HMDBP01322, locus 6q21); also called Proto-oncogene Syn, Proto-oncogene c-Fyn, SLK, Src-like kinase, p59-Fyn